MNXR180876: phospholipase A2 (18:1(9Z)/18:2(9Z,12Z))

Reaction: 1-Acyl-sn-glycero-3-phosphoethanolamine (18:1(9Z)) (MNXM145880) + linoleic acid (all cis C18:2) n-6 (MNXM527963) = Phosphatidylethanolamine (18:1(9Z)/18:2(9Z,12Z)) (MNXM146447) + H2O (WATER)
Not balanced or not checked.
Compounds:
- 1-Acyl-sn-glycero-3-phosphoethanolamine (18:1(9Z)) (MNXM145880; biggM:1agpe1819Z)
- linoleic acid (all cis C18:2) n-6 (MNXM527963; seedM:cpd30347)
- Phosphatidylethanolamine (18:1(9Z)/18:2(9Z,12Z)) (MNXM146447; biggM:pe1819Z1829Z12Z)
- H2O (WATER; mnx:WATER), H2O, charge 0, SMILES [H]O[H]

The same reaction in each source database:
- ModelSEED rxn35192 (phospholipase A2 (18:1(9Z)/18:2(9Z,12Z)); R_PLPSA21819Z1829Z12Z): H2O + phosphatidylethanolamine (18:1(9Z)/18:2(9Z,12Z)) = H+ + 1-Acyl-sn-glycero-3-phosphoethanolamine (18:1(9Z)) + linoleic acid (all cis C18:2) n-6
